Tetradecanoylphorbol Acetate (part 15 of 18)
Homo sapiens, Comparative Toxicogenomics Database, MeSH D013755

- eriodictyol inhibits the reaction [[Tetradecanoylphorbol Acetate results in increased activity of NFE2L2 protein] which results in increased DNA binding], in K562 Cells (PMID 20438634)
- kaempferol inhibits the reaction [[Tetradecanoylphorbol Acetate co-treated with RELA protein co-treated with NFKB1 protein] results in increased DNA binding], in K562 Cells (PMID 20438634)
- kaempferol inhibits the reaction [[Tetradecanoylphorbol Acetate co-treated with RELA protein co-treated with RELA protein] results in increased DNA binding], in K562 Cells (PMID 20438634)
- kaempferol inhibits the reaction [[Tetradecanoylphorbol Acetate results in increased activity of NFE2L2 protein] which results in increased DNA binding], in K562 Cells (PMID 20438634)
- Quercetin inhibits the reaction [[Tetradecanoylphorbol Acetate co-treated with RELA protein co-treated with NFKB1 protein] results in increased DNA binding], in K562 Cells (PMID 20438634)
- Quercetin inhibits the reaction [[Tetradecanoylphorbol Acetate co-treated with RELA protein co-treated with RELA protein] results in increased DNA binding], in K562 Cells (PMID 20438634)
- Quercetin inhibits the reaction [[Tetradecanoylphorbol Acetate results in increased activity of NFE2L2 protein] which results in increased DNA binding], in K562 Cells (PMID 20438634)
- [Tetradecanoylphorbol Acetate co-treated with NFKB1 protein co-treated with NFKB1 protein] results in increased DNA binding, in K562 Cells (PMID 20438634)
- [Tetradecanoylphorbol Acetate co-treated with RELA protein co-treated with NFKB1 protein] results in increased DNA binding, in K562 Cells (PMID 20438634)
- [Tetradecanoylphorbol Acetate co-treated with RELA protein co-treated with RELA protein] results in increased DNA binding, in K562 Cells (PMID 20438634)
- [Tetradecanoylphorbol Acetate results in increased activity of NFE2L2 protein] which results in increased DNA binding, in K562 Cells (PMID 20438634)
- withaferin A inhibits the reaction [[Tetradecanoylphorbol Acetate co-treated with RELA protein co-treated with NFKB1 protein] results in increased DNA binding], in K562 Cells (PMID 20438634)
- withaferin A inhibits the reaction [[Tetradecanoylphorbol Acetate co-treated with RELA protein co-treated with RELA protein] results in increased DNA binding], in K562 Cells (PMID 20438634)
- withaferin A inhibits the reaction [[Tetradecanoylphorbol Acetate results in increased activity of NFE2L2 protein] which results in increased DNA binding], in K562 Cells (PMID 20438634)
- [Ionomycin co-treated with Tetradecanoylphorbol Acetate] results in increased DNA methylation, in Veins, Blood, T-Lymphocytes, Cells, Cultured (PMID 23775084)
- Okadaic Acid promotes the reaction [[Ionomycin co-treated with Tetradecanoylphorbol Acetate] results in increased DNA methylation], in Veins, Blood, T-Lymphocytes, Cells, Cultured (PMID 23775084)
- PPP2CA protein affects the reaction [[Ionomycin co-treated with Tetradecanoylphorbol Acetate] results in increased DNA methylation], in Veins, Blood, T-Lymphocytes, Cells, Cultured (PMID 23775084)
- PPP2CB protein affects the reaction [[Ionomycin co-treated with Tetradecanoylphorbol Acetate] results in increased DNA methylation], in Veins, Blood, T-Lymphocytes, Cells, Cultured (PMID 23775084)
- [sodium arsenite results in increased abundance of Arsenic] inhibits the reaction [Tetradecanoylphorbol Acetate results in increased DNA transport], in Neutrophils, Extracellular Fluid (PMID 33063558)
- Tetradecanoylphorbol Acetate results in increased DNA transport, in Neutrophils, Extracellular Fluid (PMID 33063558)
- [Tretinoin co-treated with Tetradecanoylphorbol Acetate] results in increased dopaminergic neuron differentiation, in Neurons, Cell Line, Tumor (PMID 30529163)
- mangiferin inhibits the reaction [Tetradecanoylphorbol Acetate results in increased ERK1 and ERK2 cascade], in Neuroglia, Cell Line, Tumor (PMID 22465218)
- Oils, Volatile inhibits the reaction [[Tetradecanoylphorbol Acetate co-treated with Calcimycin] results in increased ERK1 and ERK2 cascade], in Jurkat Cells (PMID 23941771)
- Plant Oils inhibits the reaction [[Tetradecanoylphorbol Acetate co-treated with Calcimycin] results in increased ERK1 and ERK2 cascade], in Jurkat Cells (PMID 23941771)
- [Tetradecanoylphorbol Acetate co-treated with Calcimycin] results in increased ERK1 and ERK2 cascade, in Jurkat Cells (PMID 23941771)
- Tetradecanoylphorbol Acetate results in increased ERK1 and ERK2 cascade, in Neuroglia, Cell Line, Tumor (PMID 22465218)
- [Hemin co-treated with Tetradecanoylphorbol Acetate] results in increased erythrocyte differentiation, in K562 Cells (PMID 35092719)
- MECOM protein affects the reaction [quinone inhibits the reaction [[Hemin co-treated with Tetradecanoylphorbol Acetate] results in increased erythrocyte differentiation]], in K562 Cells (PMID 35092719)
- quinone inhibits the reaction [[Hemin co-treated with Tetradecanoylphorbol Acetate] results in increased erythrocyte differentiation], in K562 Cells (PMID 35092719)
- Luteolin analog inhibits the reaction [Tetradecanoylphorbol Acetate results in increased establishment of protein localization to plasma membrane], in MCF-7 Cells (PMID 30133131)
- Luteolin analog inhibits the reaction [[Tetradecanoylphorbol Acetate results in increased establishment of protein localization to plasma membrane] which affects the localization of PRKCA protein], in MCF-7 Cells (PMID 30133131)
- [Tetradecanoylphorbol Acetate results in increased establishment of protein localization to plasma membrane] which affects the localization of PRKCA protein, in MCF-7 Cells (PMID 30133131)
- [Tetradecanoylphorbol Acetate results in increased establishment of protein localization to plasma membrane] which affects the localization of PRKCD protein, in MCF-7 Cells (PMID 30133131)
- irosustat inhibits the reaction [Tetradecanoylphorbol Acetate promotes the reaction [[Estrogens, Conjugated (USP) results in increased abundance of Estrone] which results in increased estradiol secretion]], in Hep G2 Cells (PMID 31217279)
- irosustat inhibits the reaction [Tetradecanoylphorbol Acetate promotes the reaction [Estrogens, Conjugated (USP) results in increased estradiol secretion]], in Hep G2 Cells (PMID 31217279)
- Tetradecanoylphorbol Acetate promotes the reaction [[Estrogens, Conjugated (USP) results in increased abundance of Estrone] which results in increased estradiol secretion], in Hep G2 Cells (PMID 31217279)
- Tetradecanoylphorbol Acetate promotes the reaction [Estrogens, Conjugated (USP) results in increased estradiol secretion], in Hep G2 Cells (PMID 31217279)
- irosustat inhibits the reaction [Tetradecanoylphorbol Acetate promotes the reaction [[Estrogens, Conjugated (USP) results in increased abundance of Estrone] which results in increased estrone secretion]], in Hep G2 Cells (PMID 31217279)
- irosustat inhibits the reaction [Tetradecanoylphorbol Acetate promotes the reaction [Estrogens, Conjugated (USP) results in increased estrone secretion]], in Hep G2 Cells (PMID 31217279)
- Tetradecanoylphorbol Acetate promotes the reaction [[Estrogens, Conjugated (USP) results in increased abundance of Estrone] which results in increased estrone secretion], in Hep G2 Cells (PMID 31217279)
- Tetradecanoylphorbol Acetate promotes the reaction [Estrogens, Conjugated (USP) results in increased estrone secretion], in Hep G2 Cells (PMID 31217279)
- ferrostatin-1 inhibits the reaction [Tetradecanoylphorbol Acetate promotes the reaction [[Paraquat co-treated with Maneb] results in increased ferroptosis]], in Dopaminergic Neurons, Cell Line, Tumor (PMID 30797899)
- Tetradecanoylphorbol Acetate promotes the reaction [[Paraquat co-treated with Maneb] results in increased ferroptosis], in Dopaminergic Neurons, Cell Line, Tumor (PMID 30797899)
- bisindolylmaleimide I inhibits the reaction [[Tetradecanoylphorbol Acetate affects folic acid transport] which results in decreased uptake of Folic Acid], in Retina, Cell Line, Tumor (PMID 18207340)
- Tetradecanoylphorbol Acetate affects folic acid transport, in Retina, Cell Line, Tumor (PMID 18207340)
- [Tetradecanoylphorbol Acetate affects folic acid transport] which results in decreased uptake of Folic Acid, in Retina, Cell Line, Tumor (PMID 18207340)
- Tetradecanoylphorbol Acetate results in decreased G2/M transition of mitotic cell cycle, in HL-60 Cells (PMID 26330309)
- Metformin inhibits the reaction [Tetradecanoylphorbol Acetate results in decreased glutathione biosynthetic process], in THP-1 Cells, Cytosol (PMID 29499335)
- Metformin inhibits the reaction [Tetradecanoylphorbol Acetate results in decreased glutathione biosynthetic process], in THP-1 Cells, Mitochondria (PMID 29499335)
- Tetradecanoylphorbol Acetate results in decreased glutathione biosynthetic process, in THP-1 Cells, Cytosol (PMID 29499335)
- Tetradecanoylphorbol Acetate results in decreased glutathione biosynthetic process, in THP-1 Cells, Mitochondria (PMID 29499335)
- [MK-8776 co-treated with Tetradecanoylphorbol Acetate] results in increased granulocyte activation, in Bone Marrow, Cell Line, Tumor (PMID 37406967)
- fulvic acid inhibits the reaction [[Tetradecanoylphorbol Acetate co-treated with Calcimycin] results in increased histamine secretion by basophil], in Basophils, Cell Line, Tumor (PMID 21331654)
- [Tetradecanoylphorbol Acetate co-treated with Calcimycin] results in increased histamine secretion by basophil, in Basophils, Cell Line, Tumor (PMID 21331654)
- 3'(R)-O-beta-D-glucopyranosyl-3',4'-dihydroxanthyletin inhibits the reaction [[Tetradecanoylphorbol Acetate co-treated with Calcimycin] results in increased histamine secretion by mast cell], in Mast Cells, Cell Line (PMID 30496664)
- atractylon inhibits the reaction [[Tetradecanoylphorbol Acetate co-treated with Calcimycin] results in increased histamine secretion by mast cell], in Mast Cells, Cell Line (PMID 27553716)
- fraxetin inhibits the reaction [[Tetradecanoylphorbol Acetate co-treated with Calcimycin] results in increased histamine secretion by mast cell], in Mast Cells, Cell Line (PMID 30496664)
- galangin inhibits the reaction [[Tetradecanoylphorbol Acetate co-treated with Calcimycin] results in increased histamine secretion by mast cell], in Mast Cells, Cell Line (PMID 23535185)
- isopraeroside IV inhibits the reaction [[Tetradecanoylphorbol Acetate co-treated with Calcimycin] results in increased histamine secretion by mast cell], in Mast Cells, Cell Line (PMID 30496664)
- Ketotifen inhibits the reaction [[Tetradecanoylphorbol Acetate co-treated with Calcimycin] results in increased histamine secretion by mast cell], in Mast Cells, Cell Line (PMID 27553716)
- levistolide A inhibits the reaction [[Tetradecanoylphorbol Acetate co-treated with Calcimycin] results in increased histamine secretion by mast cell], in Mast Cells, Cell Line (PMID 30496664)
- marmesinin inhibits the reaction [[Tetradecanoylphorbol Acetate co-treated with Calcimycin] results in increased histamine secretion by mast cell], in Mast Cells, Cell Line (PMID 30496664)
- pyeongwee-san extract inhibits the reaction [[Tetradecanoylphorbol Acetate co-treated with Calcimycin] results in increased histamine secretion by mast cell], in Mast Cells, Cell Line (PMID 27553716)
- [Tetradecanoylphorbol Acetate co-treated with Calcimycin] results in increased histamine secretion by mast cell, in Mast Cells, Cell Line (PMID 23535185, 27553716, 30496664)
- Auranofin inhibits the reaction [Tetradecanoylphorbol Acetate results in increased histamine secretion mediated by immunoglobulin], in Basophils (PMID 6206106)
- Naloxone inhibits the reaction [Tetradecanoylphorbol Acetate results in increased histamine secretion mediated by immunoglobulin], in Leukocytes, Cells, Cultured (PMID 9372312)
- Tetradecanoylphorbol Acetate results in increased histamine secretion mediated by immunoglobulin, in Leukocytes, Cells, Cultured (PMID 9372312)
- Tetradecanoylphorbol Acetate results in increased histamine secretion mediated by immunoglobulin, in Basophils, Cells, Cultured (PMID 6180017)
- Tetradecanoylphorbol Acetate results in increased histamine secretion mediated by immunoglobulin, in Basophils (PMID 6206106)
- 4-aminobenzhydrazide inhibits the reaction [Tetradecanoylphorbol Acetate results in increased hypochlorous acid biosynthetic process], in Neutrophils, Cells, Cultured (PMID 7772042)
- Catechin analog inhibits the reaction [Tetradecanoylphorbol Acetate results in increased hypochlorous acid biosynthetic process], in Neutrophils, Cells, Cultured (PMID 26187476)
- epicatechin gallate inhibits the reaction [Tetradecanoylphorbol Acetate results in increased hypochlorous acid biosynthetic process], in Neutrophils, Cells, Cultured (PMID 26187476)
- [epigallocatechin gallate co-treated with gallocatechol co-treated with epicatechin gallate co-treated with Catechin analog] inhibits the reaction [Tetradecanoylphorbol Acetate results in increased hypochlorous acid biosynthetic process], in Neutrophils, Cells, Cultured (PMID 26187476)
- epigallocatechin gallate inhibits the reaction [Tetradecanoylphorbol Acetate results in increased hypochlorous acid biosynthetic process], in Neutrophils, Cells, Cultured (PMID 26187476)
- gallocatechol inhibits the reaction [Tetradecanoylphorbol Acetate results in increased hypochlorous acid biosynthetic process], in Neutrophils, Cells, Cultured (PMID 26187476)
- Tetradecanoylphorbol Acetate results in increased hypochlorous acid biosynthetic process, in Neutrophils, Cells, Cultured (PMID 26187476, 7772042)
- mangiferin inhibits the reaction [Tetradecanoylphorbol Acetate results in increased I-kappaB kinase/NF-kappaB signaling], in Neuroglia, Cell Line, Tumor (PMID 22465218)
- Tetradecanoylphorbol Acetate results in increased I-kappaB kinase/NF-kappaB signaling, in Neuroglia, Cell Line, Tumor (PMID 22465218)
- Tetradecanoylphorbol Acetate inhibits the reaction [Arsenic Trioxide results in decreased intracellular pH reduction], in U937 Cells (PMID 11304686)
- mangiferin inhibits the reaction [Tetradecanoylphorbol Acetate results in increased JNK cascade], in Neuroglia, Cell Line, Tumor (PMID 22465218)
- Oils, Volatile inhibits the reaction [[Tetradecanoylphorbol Acetate co-treated with Calcimycin] results in increased JNK cascade], in Jurkat Cells (PMID 23941771)
- Plant Oils inhibits the reaction [[Tetradecanoylphorbol Acetate co-treated with Calcimycin] results in increased JNK cascade], in Jurkat Cells (PMID 23941771)
- [Tetradecanoylphorbol Acetate co-treated with Calcimycin] results in increased JNK cascade, in Jurkat Cells (PMID 23941771)
- Tetradecanoylphorbol Acetate results in increased JNK cascade, in Neuroglia, Cell Line, Tumor (PMID 22465218)
- Tetradecanoylphorbol Acetate results in decreased lactate dehydrogenase activity, in THP-1 Cells (PMID 33130239)
- Dapsone inhibits the reaction [Tetradecanoylphorbol Acetate results in increased leukocyte chemotaxis], in Neutrophils (PMID 1732379)
- Sulfapyridine inhibits the reaction [Tetradecanoylphorbol Acetate results in increased leukocyte chemotaxis], in Neutrophils (PMID 1732379)
- Tetradecanoylphorbol Acetate results in increased leukocyte chemotaxis, in Neutrophils (PMID 1732379)
- fatostatin inhibits the reaction [Tetradecanoylphorbol Acetate results in increased lipid biosynthetic process], in THP-1 Cells, Intracellular Space (PMID 29499335)
- Metformin inhibits the reaction [Tetradecanoylphorbol Acetate results in increased lipid biosynthetic process], in THP-1 Cells, Intracellular Space (PMID 29499335)
- Tetradecanoylphorbol Acetate results in increased lipid biosynthetic process, in THP-1 Cells, Intracellular Space (PMID 29499335)
- [2-acetyltributylcitrate co-treated with Tetradecanoylphorbol Acetate] results in increased lipid import into cell, in THP-1 Cells, Macrophages (PMID 37055963)
- Tetradecanoylphorbol Acetate results in increased lipopolysaccharide binding, in Monocytes, Cell Line, Tumor (PMID 28720485)
- bisdemethoxycurcumin inhibits the reaction [Tetradecanoylphorbol Acetate results in increased low-density lipoprotein particle clearance], in Monocytes, Cell Line, Tumor (PMID 23386263)
- Curcumin inhibits the reaction [Tetradecanoylphorbol Acetate results in increased low-density lipoprotein particle clearance] (PMID 23386263)
- demethoxycurcumin inhibits the reaction [Tetradecanoylphorbol Acetate results in increased low-density lipoprotein particle clearance], in Macrophages, Cell Line, Tumor (PMID 23386263)
- Tetradecanoylphorbol Acetate results in increased low-density lipoprotein particle clearance, in Monocytes, Cell Line, Tumor (PMID 23386263)
- [Tetradecanoylphorbol Acetate co-treated with Calcimycin] results in increased lymphocyte activation, in Blood, Leukocytes, Mononuclear, Cells, Cultured (PMID 1371491)
- Tetradecanoylphorbol Acetate results in increased lymphocyte activation, in T-Lymphocytes, Cells, Cultured (PMID 14978018)
- [Tetradecanoylphorbol Acetate results in increased lymphocyte activation] which results in decreased regulation of mitochondrial membrane potential, in T-Lymphocytes, Cells, Cultured (PMID 14978018)
- [Calcitriol co-treated with Tetradecanoylphorbol Acetate] results in increased macrophage differentiation, in Monocytes, Cell Line (PMID 26091108)
- Dibutyl Phthalate promotes the reaction [Tetradecanoylphorbol Acetate results in increased macrophage differentiation], in THP-1 Cells (PMID 30218697)
- IL4 protein affects the reaction [Tetradecanoylphorbol Acetate results in increased macrophage differentiation], in THP-1 Cells (PMID 30329025)
- [Lipopolysaccharides co-treated with IFNG protein] affects the reaction [Tetradecanoylphorbol Acetate results in increased macrophage differentiation], in THP-1 Cells (PMID 30329025)
- Tetradecanoylphorbol Acetate results in increased macrophage differentiation, in Blood, Cell Line, Tumor (PMID 24746987, 24964617, 29217270)
- Tetradecanoylphorbol Acetate results in increased macrophage differentiation, in Monocytes, Cell Line, Tumor (PMID 25128825, 25446327, 26133781)
- Tetradecanoylphorbol Acetate results in increased macrophage differentiation, in HL-60 Cells (PMID 26036281)
- Tetradecanoylphorbol Acetate results in increased macrophage differentiation, in U937 Cells (PMID 26481333, 29102675, 34197882)
- Tetradecanoylphorbol Acetate results in increased macrophage differentiation, in Blood, Monocytes, Cell Line, Tumor (PMID 27224998)
- Tetradecanoylphorbol Acetate results in increased macrophage differentiation, in Monocytes, Cell Line (PMID 29935159)
- Tetradecanoylphorbol Acetate results in increased macrophage differentiation, in THP-1 Cells (PMID 25398544, 26370970, 29777723)
- Tetradecanoylphorbol Acetate results in increased macrophage differentiation, in THP-1 Cells, Macrophages (PMID 35001170, 36269090)
- Tetradecanoylphorbol Acetate results in increased macrophage differentiation, in THP-1 Cells, Monocytes (PMID 27496894)
- [Tetradecanoylphorbol Acetate results in increased macrophage differentiation] which results in increased expression of CD14 mRNA, in THP-1 Cells (PMID 34506768)
- [Tetradecanoylphorbol Acetate results in increased macrophage differentiation] which results in increased expression of CD36 mRNA, in THP-1 Cells (PMID 34506768)
- [Tetradecanoylphorbol Acetate results in increased macrophage differentiation] which results in increased expression of ITGAM mRNA, in THP-1 Cells (PMID 34506768)
- [Tetradecanoylphorbol Acetate results in increased macrophage differentiation] which results in increased expression of ITGAM protein, in THP-1 Cells, Macrophages (PMID 36269090)
- [Tetradecanoylphorbol Acetate results in increased macrophage differentiation] which results in increased expression of TNF mRNA, in THP-1 Cells (PMID 34506768)
- [Tetradecanoylphorbol Acetate results in increased macrophage differentiation] which results in increased phagocytosis, in THP-1 Cells (PMID 39611946)
- [Tetradecanoylphorbol Acetate results in increased macrophage differentiation] which results in increased pseudopodium, in THP-1 Cells (PMID 39611946)
- [Tetradecanoylphorbol Acetate results in increased MAPK cascade] which results in increased expression of NR4A1 mRNA, in Stomach, Cell Line, Tumor (PMID 12376465)
- [Tetradecanoylphorbol Acetate co-treated with Calcimycin] results in increased mast cell activation, in Mast Cells, Cell Line (PMID 27553716)
- Arsenic inhibits the reaction [Tetradecanoylphorbol Acetate results in increased megakaryocyte development], in K562 Cells (PMID 33149232)
- Tetradecanoylphorbol Acetate results in increased megakaryocyte development, in K562 Cells (PMID 33149232)
- [Hemin co-treated with Tetradecanoylphorbol Acetate] results in increased megakaryocyte differentiation, in K562 Cells (PMID 35092719)
- MECOM protein affects the reaction [quinone inhibits the reaction [[Hemin co-treated with Tetradecanoylphorbol Acetate] results in increased megakaryocyte differentiation]], in K562 Cells (PMID 35092719)
- quinone inhibits the reaction [[Hemin co-treated with Tetradecanoylphorbol Acetate] results in increased megakaryocyte differentiation], in K562 Cells (PMID 35092719)
- Tetradecanoylphorbol Acetate results in increased microglia differentiation, in THP-1 Cells (PMID 34774662)
- Tetradecanoylphorbol Acetate results in increased monoatomic ion transport, in Skin, Fibroblasts (PMID 2071675)
- 2,4,5,2',4',5'-hexachlorobiphenyl promotes the reaction [Tetradecanoylphorbol Acetate results in increased monocyte differentiation], in HL-60 Cells (PMID 26330309)
- 3,4,5,3',4'-pentachlorobiphenyl promotes the reaction [Tetradecanoylphorbol Acetate results in increased monocyte differentiation], in HL-60 Cells (PMID 26330309)
- Tetradecanoylphorbol Acetate results in increased monocyte differentiation, in Monocytes, Cell Line, Tumor (PMID 24849683)
- Tetradecanoylphorbol Acetate results in increased monocyte differentiation, in Blood, Cell Line, Tumor (PMID 23680697)
- Tetradecanoylphorbol Acetate results in increased monocyte differentiation, in HL-60 Cells (PMID 26036281, 26330309)
- Tetradecanoylphorbol Acetate affects mRNA transcription, in Jurkat Cells (PMID 31068361)
- Tetradecanoylphorbol Acetate results in increased myeloid cell differentiation, in HL-60 Cells (PMID 26036281)
- Tetradecanoylphorbol Acetate results in increased negative regulation of cell population proliferation, in U937 Cells (PMID 33268675)
- Tetradecanoylphorbol Acetate inhibits the reaction [Calcitriol results in increased negative regulation of G1 to G0 transition], in Prostate, Cell Line, Tumor (PMID 20206692)
- Calcitriol promotes the reaction [Tetradecanoylphorbol Acetate results in increased negative regulation of G2/M transition of mitotic cell cycle], in Prostate, Cell Line, Tumor (PMID 20206692)
- Tetradecanoylphorbol Acetate results in increased negative regulation of G2/M transition of mitotic cell cycle, in Prostate, Cell Line, Tumor (PMID 20206692)
- [Rosmarinic Acid inhibits the reaction [Tetradecanoylphorbol Acetate results in increased expression of ADAM17 protein]] which affects negative regulation of membrane protein ectodomain proteolysis, in Human Umbilical Vein Endothelial Cells, Cells, Cultured (PMID 23774263)
- [Graphite analog co-treated with Tetradecanoylphorbol Acetate] affects negative regulation of mitotic cell cycle, in Monocytes, Cell Line, Tumor (PMID 25446327)
- Tetradecanoylphorbol Acetate results in increased negative regulation of mitotic cell cycle, in Hep G2 Cells (PMID 26198647)
- [Tetradecanoylphorbol Acetate results in increased expression of SOD2 protein] which results in increased negative regulation of NF-kappaB transcription factor activity, in Breast, Cell Line, Tumor (PMID 9837861)
- [Tretinoin co-treated with Tetradecanoylphorbol Acetate] results in increased neuron differentiation, in Neurons, Cell Line, Tumor (PMID 24101030)
- Acetaminophen affects the reaction [[Tetradecanoylphorbol Acetate results in increased neutrophic extracellular trap formation] which results in increased neutrophil extracellular trap], in Neutrophils (PMID 39428054)
- Tetradecanoylphorbol Acetate results in increased neutrophic extracellular trap formation, in Neutrophils (PMID 39428054)
- [Tetradecanoylphorbol Acetate results in increased neutrophic extracellular trap formation] which results in increased neutrophil extracellular trap, in Neutrophils (PMID 39428054)
- Ketamine inhibits the reaction [Tetradecanoylphorbol Acetate results in increased neutrophil activation], in Neutrophils (PMID 12198030)
- Tetradecanoylphorbol Acetate results in increased neutrophil activation, in Neutrophils (PMID 12198030)
- GSK484 inhibits the reaction [[Tetradecanoylphorbol Acetate co-treated with Dimethyl Sulfoxide] results in increased neutrophil extracellular trap], in HL-60 Cells, Neutrophils (PMID 38341106)
- GSK484 inhibits the reaction [[[Tetradecanoylphorbol Acetate co-treated with Dimethyl Sulfoxide] results in increased neutrophil extracellular trap] which results in increased activity of MPO protein], in HL-60 Cells, Neutrophils (PMID 38341106)
- Irinotecan promotes the reaction [[Tetradecanoylphorbol Acetate co-treated with Dimethyl Sulfoxide] results in increased neutrophil extracellular trap], in HL-60 Cells, Neutrophils (PMID 38341106)
- [Irinotecan promotes the reaction [[Tetradecanoylphorbol Acetate co-treated with Dimethyl Sulfoxide] results in increased neutrophil extracellular trap]] which results in increased activity of MPO protein, in HL-60 Cells, Neutrophils (PMID 38341106)
- phenethyl isothiocyanate inhibits the reaction [[Tetradecanoylphorbol Acetate co-treated with Dimethyl Sulfoxide] results in increased neutrophil extracellular trap], in HL-60 Cells, Neutrophils (PMID 38341106)
- phenethyl isothiocyanate inhibits the reaction [[[Tetradecanoylphorbol Acetate co-treated with Dimethyl Sulfoxide] results in increased neutrophil extracellular trap] which results in increased activity of MPO protein], in HL-60 Cells, Neutrophils (PMID 38341106)
- [sodium arsenite results in increased abundance of Arsenic] inhibits the reaction [Tetradecanoylphorbol Acetate results in increased neutrophil extracellular trap], in Neutrophils (PMID 33063558)
- [Tetradecanoylphorbol Acetate co-treated with Dimethyl Sulfoxide] results in increased neutrophil extracellular trap, in HL-60 Cells, Neutrophils (PMID 38341106)
- [[Tetradecanoylphorbol Acetate co-treated with Dimethyl Sulfoxide] results in increased neutrophil extracellular trap] which results in increased activity of MPO protein, in HL-60 Cells, Neutrophils (PMID 38341106)
- Tetradecanoylphorbol Acetate results in increased neutrophil extracellular trap, in Neutrophils (PMID 33063558)
- Oils, Volatile inhibits the reaction [[Tetradecanoylphorbol Acetate co-treated with Calcimycin] results in increased NIK/NF-kappaB signaling], in Jurkat Cells (PMID 23941771)
- Plant Oils inhibits the reaction [[Tetradecanoylphorbol Acetate co-treated with Calcimycin] results in increased NIK/NF-kappaB signaling], in Jurkat Cells (PMID 23941771)
- [Tetradecanoylphorbol Acetate co-treated with Calcimycin] results in increased NIK/NF-kappaB signaling, in Jurkat Cells (PMID 23941771)
- Oils, Volatile inhibits the reaction [[Tetradecanoylphorbol Acetate co-treated with Calcimycin] results in increased p38MAPK cascade], in Jurkat Cells (PMID 23941771)
- Plant Oils inhibits the reaction [[Tetradecanoylphorbol Acetate co-treated with Calcimycin] results in increased p38MAPK cascade], in Jurkat Cells (PMID 23941771)
- [Tetradecanoylphorbol Acetate co-treated with Calcimycin] results in increased p38MAPK cascade, in Jurkat Cells (PMID 23941771)
- calphostin C inhibits the reaction [Tetradecanoylphorbol Acetate results in increased plasma membrane phospholipid scrambling], in Erythrocytes (PMID 27771709)
- calphostin C promotes the reaction [chelerythrine inhibits the reaction [Tetradecanoylphorbol Acetate results in increased plasma membrane phospholipid scrambling]], in Erythrocytes (PMID 27771709)
- Charybdotoxin inhibits the reaction [Tetradecanoylphorbol Acetate results in increased plasma membrane phospholipid scrambling], in Erythrocytes (PMID 27771709)
- chelerythrine inhibits the reaction [Tetradecanoylphorbol Acetate results in increased plasma membrane phospholipid scrambling], in Erythrocytes (PMID 27771709)
- chelerythrine promotes the reaction [calphostin C inhibits the reaction [Tetradecanoylphorbol Acetate results in increased plasma membrane phospholipid scrambling]], in Erythrocytes (PMID 27771709)
- [ethanimidothioic acid N-((N-butylthio-N-methylamino)-carbonyloxy)-methylester co-treated with calphostin C] inhibits the reaction [Tetradecanoylphorbol Acetate results in increased plasma membrane phospholipid scrambling], in Erythrocytes (PMID 27771709)
- ethanimidothioic acid N-((N-butylthio-N-methylamino)-carbonyloxy)-methylester inhibits the reaction [Tetradecanoylphorbol Acetate results in increased plasma membrane phospholipid scrambling], in Erythrocytes (PMID 27771709)
- ethanimidothioic acid N-((N-butylthio-N-methylamino)-carbonyloxy)-methylester promotes the reaction [chelerythrine inhibits the reaction [Tetradecanoylphorbol Acetate results in increased plasma membrane phospholipid scrambling]], in Erythrocytes (PMID 27771709)
